Zbed4 (MGI:MGI:2682302)
GO-CAM causal activity model. Organism: Mus musculus.

Other statements:
- Zbed4 (located in cytoplasm (part of retina)) [direct assay: PMID 21850176]
- Zbed4 (located in nucleus (part of retina)) [direct assay: PMID 21850176]